Mir192 (MGI:MGI:2676856)
Organism: Mus musculus
Type: Gene Ontology causal activity model

Annotated activities:
- Mir192 acts causally upstream of or within response to bacterium [expression pattern: PMID 23012479]
- Mir192 acts causally upstream of or within cellular response to glucose stimulus [direct assay: PMID 20417623]
- Mir192 acts causally upstream of or within cellular response to amino acid stimulus (occurs in liver) [direct assay: PMID 20548288]
- Mir192 acts causally upstream of or within cellular response to transforming growth factor beta stimulus [genetic interaction: PMID 20393144]